SEED subsystem: Common Pathway For Synthesis of Aromatic Compounds (DAHP synthase to chorismate)

The common pathway for aromatic biosynthetic compounds starts with 2-keto-3-deoxy-D-arabino- heptulosonate-7-phosphate synthase (DAHP synthase) and proceeds through 7 more steps to the major intermediate, chorismate. Cohesion groups have been determined for each protein of the common pathway. See publication, Bonner et al., Cohesion group approach for evolutionary analysis of TyrA, a protein family with wide-rangeing substrate specificities, MMBR72:13-53, 2008 for cohesion group analysis.

There are 3 types of DAHP synthase, the first step of the pathway: DAHP synthase I alpha and DAHP synthase I beta are homologous proteins (AroAI alpha and AroAI beta), and DAHP synthase II which is not homologous with the two AroAI proteins (AroAII.) The second step is 3-dehydroquinate synthase (AroB). The third step has are two nonhomologous types of 3-dehydroquinate dehydratase, (AroCI and AroCII). An alternative route feeds into the aromatic pathway at the intermediate, 3-dehydroquinate. These enzymes includes 2-amino-3,7-dideoxy-D-threo-hept-6-ulosonate synthase (AroA')and 3,7-dideoxy-D-threo-hepto-2,6-diulosonate synthase (AroB'). 2-Keto-3-deoxy-D-manno-octulosonate-8-phosphate synthase (KdsA) which is often mistaken for DAHP synthase is included as an auxiliary protein in this subsystem.

Shikimate dehydrogenase the fifth step, is subdivided into four homologous groups (AroDI alpha, beta, gamma, delta) based on literature and phylogenetic trees. The sixth step, shikimate kinase falls into two nonhomoloogous groups, AroEI and AroEII (archaea). 5-Enolpyruvylshikimate-3-phosphate synthase (EPSPS)(AroF), the sixth step, is followed by chorismate synthase (AroG).